# PPIC
Organism: Homo sapiens
Identifier: P45877
Protein name: Peptidyl-prolyl cis-trans isomerase C

Regulation collected from pathway and interaction resources:
- Binding partners, no direction known: SGTA [HuRI, IntAct; PMID 25416956, 32296183]; UBQLN4 [HPRD, SPIKE; PMID 16713569]

Intercellular roles and location: extracellular, intracellular